Reaction: ATP + L-Alanine + UDP-N-acetylmuramate <-> ADP + Phosphate + UDP-N-acetylmuramoyl-L-alanine (SABIO-RK)
Pathways: D-Glutamine and D-Glutamate metabolism; Metabolic pathways; Peptidoglycan biosynthesis
KEGG Reaction: R03193

Escherichia coli: UDP-N-acetylmuramate---L-alanine ligase (EC 6.3.2.8), murC (P17952). Source: Overexpression, purification, and characterization of UDP-N-acetylmuramyl:L-alanine ligase from Escherichia coli (PMID 8550531).
  L-Alanine + UDP-N-acetylmuramate + ATP => ADP + UDP-N-acetylmuramoyl-L-alanine + Phosphate; activated by Ammonium sulfate; cofactor Mg2+; rate law Michaelis-Menten; recombinant; 37 °C; Km(UDP-N-acetylmuramate) 5.8e-05 M, concentration(UDP-N-acetylmuramate) 0.0006 M, concentration(L-Alanine) 0.001 M, concentration(ATP) 0.002 M, concentration(Ammonium sulfate) 0.025 M, concentration(unknown compound) 0.0027 mg/ml, concentration(Mg2+) 0.02 M
  ATP + L-Alanine + UDP-N-acetylmuramate => ADP + Phosphate + UDP-N-acetylmuramoyl-L-alanine; activated by Ammonium sulfate; cofactor Mg2+; rate law Michaelis-Menten; recombinant; 37 °C; Km(ATP) 9.2e-05 M, concentration(UDP-N-acetylmuramate) 0.0006 M, concentration(unknown compound) 0.0027 mg/ml, concentration(ATP) 0 to 0.002 M, concentration(Ammonium sulfate) 0.025 M, concentration(Mg2+) 0.02 M, concentration(L-Alanine) 0.001 M
  ATP + L-Alanine + UDP-N-acetylmuramate => ADP + UDP-N-acetylmuramoyl-L-alanine + Phosphate; activated by Ammonium sulfate; cofactor Mg2+; rate law Michaelis-Menten; recombinant; 37 °C; kcat/Km(L-Alanine) 7.87e+04 M^-1 s^-1, concentration(ATP) 0.002 M, concentration(L-Alanine) 0.0001 to 0.001 M, concentration(Ammonium sulfate) 0.025 M, Km(L-Alanine) 8.7e-05 M, kcat 6.85 s^-1, concentration(UDP-N-acetylmuramate) 0.0006 M, concentration(Mg2+) 0.02 M, concentration(unknown compound) 0.0027 mg/ml, Vmax 0.0001278 mol s^-1 g^-1